HPGD (15-hydroxyprostaglandin dehydrogenase [NAD(+)], P15428), Homo sapiens
============================================================

Lipid metabolism enzyme curated in SwissLipids (SLP:000000732). Curated reactions: 13.

- Lipoxin A4 + NAD+ => H+ + 15-oxo-lipoxin A4 + NADH [RHEA:41573]
- 15-oxo-(5S,6R)-dihydroxy-(7E,9E,11Z)-eicosatrienoate + H+ + NADH => NAD+ + (5S,6R,15S)-trihydroxy-(7E,9E,11Z)-eicosatrienoate [RHEA:41597]
- NAD+ + Prostaglandin E2 => H+ + NADH + 15-oxo-prostaglandin E2 [RHEA:11877]
- NAD+ + Prostaglandin A1 => 15-oxo-prostaglandin A1 + H+ + NADH [RHEA:41264]
- NAD+ + Prostaglandin E1 => 15-oxo-prostaglandin E1 + H+ + NADH [RHEA:16478]
- NAD+ + (11R)-hydroxy-(5Z,8Z,12E,14Z)-eicosatetraenoate => H+ + NADH + 11-oxo-(5Z,8Z,12E,14Z)-eicosatetraenoate [RHEA:48641]
- 15(S)-HETE + NAD+ => NADH + H+ + 15-oxo-(5Z,8Z,11Z,13E)-eicosatetraenoate [RHEA:23261]
- NAD+ + 14-hydroxy-(4Z,7Z,10Z,12E,16Z,19Z)-docosahexaenoate => 14-oxo-(4Z,7Z,10Z,12E,16Z,19Z)-docosahexaenoate + H+ + NADH [RHEA:48953]
- NAD+ + resolvin E1 => H+ + NADH + 18-oxo-resolvin E1 [RHEA:49245]
- NAD+ + resolvin D1 => 8-oxoresolvin D1 + H+ + NADH [RHEA:50125]
- NAD+ + resolvin D1 => 17-oxoresolvin D1 + H+ + NADH [RHEA:50129]
- 1 NAD+ + 1 resolvin D2 => 1 NADH + 1 H+ + 1 7-oxoresolvin D2 [RHEA:53585]
- 1 resolvin D2 + 1 NAD+ => 1 NADH + 1 16-oxoresolvin D2 + 1 H+ [RHEA:53589]